N-terminal myristoylation and palmitoylation of LAMTOR1 mediates its recruitment to lysosome membranes (Human)
GO-CAM causal activity model. Organism: Homo sapiens.

Activities in causal order:
1. peptidyl-lysine N6-myristoyltransferase activity, enabled by NMT1 [PMID 34999170]
   input: LAMTOR1 [PMID 34999170]
   part of: protein localization to membrane [PMID 34999170]
   directly positively regulates (+) step 2 (ZDHHC3 protein-cysteine S-palmitoyltransferase activity) [PMID 34999170]

2. protein-cysteine S-palmitoyltransferase activity, enabled by ZDHHC3 [PMID 35893977]
   input: LAMTOR1 [PMID 35893977]
   part of: protein localization to membrane [PMID 35893977]
   directly positively regulates (+) step 4 (LAMTOR1 protein-membrane adaptor activity) [PMID 35893977]; step 3 (LAMTOR1 protein-membrane adaptor activity) [PMID 35893977]

3. protein-membrane adaptor activity, enabled by LAMTOR1 [PMID 31001086]
   input: Ragulator complex [PMID 31001086]
   occurs in: lysosomal membrane [PMID 29158492]
   part of: positive regulation of protein localization to lysosome (part of positive regulation of TORC1 signaling (part of cellular response to nutrient levels)) [PMID 31001086]

4. protein-membrane adaptor activity, enabled by LAMTOR1 [PMID 28935770, PMID 29285400]
   input: RRAGA [PMID 28935770, PMID 29285400]; RRAGC [PMID 28935770, PMID 29285400]
   occurs in: lysosomal membrane [PMID 29158492]
   part of: positive regulation of protein localization to lysosome (part of positive regulation of TORC1 signaling (part of cellular response to nutrient levels)) [PMID 28935770]

Gene products: LAMTOR1, NMT1, RRAGA, RRAGC, ZDHHC3